SETBP1 (SET binding protein 1)
Homo sapiens, HTRIdb

Content: experimentally verified transcription factor binding to human genes, grouped by technique and paper

Chromatin Immunoprecipitation, PMID 19340300 (1):
- CDKN2A (cyclin dependent kinase inhibitor 2A)
